perfluorooctane sulfonic acid
Danio rerio, Comparative Toxicogenomics Database, MeSH C076994

Perfluorooctane sulfonic acid results in increased expression of mRNA:
- dre-mir-138, dre-mir-19b, mir122, mir150, mir153b, mir153c, dre-mir-182, dre-mir-183, mir18a, mir18b, mir18c, mir19c, mir19d, mir200b, mir200c, dre-mir-20a, dre-mir-212, dre-mir-31, mir34c, mirlet7f (PMID 20878907)
- ankrd9, arrdc3b, casp3b, cebpd, dhrs13a.2, fosab, gadd45ba, lypla1, nfkbiaa, niban2b, pde5ab, pim2, pou2f2a, sec23b, sik1, smtla, socs3a, tcima, tk1 (PMID 29458080)
- ace2, anxa5b, dhx58, ide, INSR, xdh (PMID 24667235)
- apoa1a, fabp1b.1, gclc, ggt1b, gstp1.2, nfe2l3 (PMID 29524743)
- hspb9, nr4a1, ponzr3, ponzr4, prkg1b, tob1a (PMID 39104825)
- hmox1a, mapk14a, mapk14b, mapk8b, nfe2l2a (PMID 20200220)
- baxa, hhex, pax8, tp53 (PMID 18407306)
- CRH, dio1, slc5a5, thrb (PMID 19703701)
- cxcl8a, il6, lpla, pparaa (PMID 23306105)
- insra, kiss1, lepa, nr1h3 (PMID 27193966)
- bdnf, tgfb1a (PMID 27710860)
- cpt1b, igfbp1b (PMID 32553615)
- cyp19a1a, gnrh3 (PMID 31437491)
- dnmt3ab, kdm5ba (PMID 31442592)
- fosab, pvalb5 (PMID 36243200)
- esr1 (PMID 23074026)
- igfbp6a (PMID 29803886)

Perfluorooctane sulfonic acid results in decreased expression of mRNA:
- dre-mir-103, dre-mir-30c, dre-mir-107, mir10a, mir130b, dre-mir-15b, mir15c, mir181c, dre-mir-184-1, mir192, mir193b, mir194b, dre-mir-205, dre-mir-221, dre-mir-222, mir25, mir27a, mir27b, mir27c, mir92b, mir93, nc.rny2 (PMID 20878907)
- arfrp1, ewsr1b, mapkbp1, mettl4, opn1lw2, or94a1, pcdh1g9, pcdh1g12, plekhf1, rnf24, rsrp1, sox6, tenm3, ttn.1, ttn.2 (PMID 29458080)
- ghra, ghrb, ghrh, igf1ra, igf1rb, igf2a, igf2r, igfbp2a, igfbp2b, igfbp5b (PMID 29803886)
- fabp1a, keap1a, keap1b, nfe2l1b (PMID 29524743)
- tg, thraa, tshba, ttr (PMID 19703701)
- apoa1a, dgat1b, mnx1 (PMID 27193966)
- ccnd1, dut, esr2a (PMID 23306105)
- ctrb.1, eef1a1a, prss1 (PMID 40156144)
- drd4b, slc6a3, th (PMID 37952603)
- hhex, pax8, thrb (PMID 21184528)
- brd8b, tipin (PMID 24667235)
- cyp17a1, esr2b (PMID 23074026)
- cyp19a1a, cyp19a1b (PMID 18407306)
- gabra1, gad1b (PMID 36243200)
- slco1d1, slco2b1 (PMID 27710860)
- gnrhr2 (PMID 31437491)

Perfluorooctane sulfonic acid results in decreased expression of protein:
- ak2, anxa4, ckmb, cmpk1, crygmx, cs, gcat, nme2b.2, osbpl1a, pgam1a (PMID 19474218)
- prss1 (PMID 40156144)

Perfluorooctane sulfonic acid results in increased expression of protein:
- eef1g, elavl4, fbxo44.1, macf1a, prdx2, rbm4.1, sult6b1 (PMID 19474218)

Perfluorooctane sulfonic acid affects the expression of mRNA:
- esr1, fshb, lhb, vtg1 (PMID 31437491)

Perfluorooctane sulfonic acid results in increased activity of protein:
- cat (PMID 20200220)

Interactions in context:
- [3,4,5,3',4'-pentachlorobiphenyl co-treated with perfluorohexanoic acid co-treated with perfluorooctane sulfonic acid] results in decreased expression of ACAA2 mRNA (PMID 28283292)
- NFE2L2A gene mutant form promotes the reaction [perfluorooctane sulfonic acid results in increased expression of APOA1A mRNA] (PMID 29524743)
- perfluorooctane sulfonic acid inhibits the reaction [[6-fluorotestosterone co-treated with Norgestrel] binds to and results in increased activity of AR protein] (PMID 33049310)
- [perfluorooctane sulfonic acid co-treated with perfluorohexanoic acid] inhibits the reaction [3,4,5,3',4'-pentachlorobiphenyl results in increased expression of CYP1A mRNA] (PMID 28283292)
- [3,4,5,3',4'-pentachlorobiphenyl co-treated with perfluorohexanoic acid co-treated with perfluorooctane sulfonic acid] results in increased expression of DNMT1 mRNA (PMID 28283292)
- Methylphenidate inhibits the reaction [perfluorooctane sulfonic acid results in decreased expression of DRD4B mRNA] (PMID 37952603)
- perfluorooctane sulfonic acid binds to and results in decreased activity of ESR1 protein (PMID 33049310)
- perfluorooctane sulfonic acid binds to and results in decreased activity of ESR2A protein (PMID 33049310)
- perfluorooctane sulfonic acid binds to and results in increased activity of ESR2B protein (PMID 33049310)
- [monoethyl phthalate co-treated with monobutyl phthalate co-treated with mono-benzyl phthalate co-treated with mono-(2-ethylhexyl)phthalate co-treated with monoisononylphthalate co-treated with Triclosan co-treated with perfluorohexanesulfonic acid co-treated with perfluorooctanoic acid co-treated with perfluorooctane sulfonic acid] results in increased expression of FABP4A mRNA (PMID 31470313)
- NFE2L2A gene mutant form promotes the reaction [perfluorooctane sulfonic acid results in increased expression of GCLC mRNA] (PMID 29524743)
- NFE2L2A gene mutant form promotes the reaction [perfluorooctane sulfonic acid results in increased expression of GGT1B mRNA] (PMID 29524743)
- [3,4,5,3',4'-pentachlorobiphenyl co-treated with perfluorohexanoic acid co-treated with perfluorooctane sulfonic acid] results in increased expression of GPX1A mRNA (PMID 28283292)
- [NFE2L2A gene mutant form affects the susceptibility to perfluorooctane sulfonic acid] which results in increased expression of GSTA1 mRNA (PMID 29524743)
- [NFE2L2A gene mutant form affects the susceptibility to perfluorooctane sulfonic acid] which results in increased expression of GSTP1 mRNA (PMID 29524743)
- NFE2L2A protein affects the reaction [perfluorooctane sulfonic acid results in increased expression of HMOX1 mRNA] (PMID 20200220)
- sulforaphane inhibits the reaction [NFE2L2A protein affects the reaction [perfluorooctane sulfonic acid results in increased expression of HMOX1 mRNA]] (PMID 20200220)
- sulforaphane promotes the reaction [perfluorooctane sulfonic acid results in increased expression of HMOX1 mRNA] (PMID 20200220)
- [perfluorooctane sulfonic acid co-treated with Cadmium] results in increased expression of HSP70.3 mRNA (PMID 21184528)
- sulforaphane promotes the reaction [perfluorooctane sulfonic acid results in increased expression of MAPK14B mRNA] (PMID 20200220)
- sulforaphane promotes the reaction [perfluorooctane sulfonic acid results in increased expression of MAPK8 mRNA] (PMID 20200220)
- [NFE2L2A gene mutant form affects the susceptibility to perfluorooctane sulfonic acid] which results in increased expression of NFE2L2B mRNA (PMID 29524743)
- [NFE2L2A gene mutant form affects the susceptibility to perfluorooctane sulfonic acid] which results in increased expression of PPARAA mRNA (PMID 29524743)
- [NFE2L2A gene mutant form affects the susceptibility to perfluorooctane sulfonic acid] which results in increased expression of PPARG mRNA (PMID 29524743)
- NFE2L2A gene mutant form promotes the reaction [perfluorooctane sulfonic acid results in increased expression of TP53 mRNA] (PMID 29524743)
- sulforaphane promotes the reaction [perfluorooctane sulfonic acid results in increased expression of NFE2L2A mRNA] (PMID 20200220)
- [3,4,5,3',4'-pentachlorobiphenyl co-treated with perfluorohexanoic acid co-treated with perfluorooctane sulfonic acid] results in decreased expression of OSBPL1A mRNA (PMID 28283292)
- Methylphenidate inhibits the reaction [perfluorooctane sulfonic acid results in decreased expression of SLC6A3 mRNA] (PMID 37952603)
- SLCO1D1 protein binds to and results in increased transport of perfluorooctane sulfonic acid (PMID 25088042)
- [perfluorooctane sulfonic acid co-treated with Cadmium] results in increased expression of SOD1 mRNA (PMID 21184528)
- Methylphenidate inhibits the reaction [perfluorooctane sulfonic acid results in decreased expression of TH mRNA] (PMID 37952603)
- perfluorooctane sulfonic acid binds to and results in increased activity of THRAA protein (PMID 33049310)

Effects on cell and tissue processes:
- perfluorooctane sulfonic acid results in decreased aggressive behavior (PMID 27710860)
- [perfluorooctane sulfonic acid affects embryo development] which affects anatomical structure development, in Embryo, Nonmammalian, Eye (PMID 39104825)
- [perfluorooctane sulfonic acid affects embryo development] which affects anatomical structure development, in Embryo, Nonmammalian, Heart (PMID 39104825)
- [perfluorooctane sulfonic acid affects embryo development] which affects anatomical structure development, in Embryo, Nonmammalian, Yolk Sac (PMID 39104825)
- [perfluorooctane sulfonic acid affects embryo development] which affects anatomical structure development, in Embryo, Nonmammalian, Brain (PMID 39104825)
- [perfluorooctane sulfonic acid affects cell redox homeostasis] which results in increased abundance of Glutathione Disulfide, in Embryo, Nonmammalian (PMID 29524743)
- [perfluorooctane sulfonic acid affects cholesterol homeostasis] which affects the abundance of Cholesterol, in Serum (PMID 27193966)
- perfluorooctane sulfonic acid results in increased DNA methylation, in Liver, Cell Line (PMID 31442592)
- Methylphenidate inhibits the reaction [perfluorooctane sulfonic acid results in decreased dopaminergic neuron differentiation], in Brain (PMID 37952603)
- perfluorooctane sulfonic acid results in decreased dopaminergic neuron differentiation, in Brain (PMID 37952603)
- Methylphenidate inhibits the reaction [perfluorooctane sulfonic acid results in decreased dopamine secretion], in Brain (PMID 37952603)
- perfluorooctane sulfonic acid results in decreased dopamine secretion, in Brain (PMID 37952603)
- perfluorooctane sulfonic acid affects embryo development, in Embryo, Nonmammalian (PMID 39104825)
- [perfluorooctane sulfonic acid affects embryo development] which affects skeletal system development, in Embryo, Nonmammalian (PMID 39104825)
- perfluorooctane sulfonic acid affects estrogen biosynthetic process (PMID 31437491)
- [perfluorooctane sulfonic acid affects estrogen biosynthetic process] which affects the abundance of Estradiol (PMID 31437491)
- perfluorooctane sulfonic acid affects exocrine pancreas development, in Pancreas, Exocrine (PMID 40156144)
- [monoethyl phthalate co-treated with monobutyl phthalate co-treated with mono-benzyl phthalate co-treated with mono-(2-ethylhexyl)phthalate co-treated with monoisononylphthalate co-treated with Triclosan co-treated with perfluorohexanesulfonic acid co-treated with perfluorooctanoic acid co-treated with perfluorooctane sulfonic acid] results in increased fat cell proliferation, in Embryo, Nonmammalian, Intra-Abdominal Fat (PMID 31470313)
- 4-chloro-N-(2-((5-trifluoromethyl-2-pyridyl)sulfonyl)ethyl)benzamide inhibits the reaction [perfluorooctane sulfonic acid affects larval locomotory behavior], in Embryo, Nonmammalian (PMID 39046251)
- perfluorooctane sulfonic acid affects larval locomotory behavior, in Embryo, Nonmammalian (PMID 39046251)
- [perfluorooctane sulfonic acid affects larval locomotory behavior] which results in increased positive regulation of locomotion involved in locomotory behavior, in Embryo, Nonmammalian (PMID 39046251)
- PPARDA protein affects the reaction [perfluorooctane sulfonic acid affects larval locomotory behavior], in Embryo, Nonmammalian (PMID 39046251)
- PPARDB protein affects the reaction [perfluorooctane sulfonic acid affects larval locomotory behavior], in Embryo, Nonmammalian (PMID 39046251)
- [perfluorooctane sulfonic acid results in increased lauric acid metabolic process] which results in increased abundance of lauric acid, in Embryo, Nonmammalian (PMID 33581636)
- perfluorooctane sulfonic acid affects learning (PMID 37952603)
- perfluorooctane sulfonic acid affects lipid metabolic process, in Embryo, Nonmammalian (PMID 27193966)
- [Methylphenidate co-treated with perfluorooctane sulfonic acid] results in increased locomotion involved in locomotory behavior (PMID 37952603)
- perfluorooctane sulfonic acid affects memory (PMID 37952603)
- [monoethyl phthalate co-treated with monobutyl phthalate co-treated with mono-benzyl phthalate co-treated with mono-(2-ethylhexyl)phthalate co-treated with monoisononylphthalate co-treated with Triclosan co-treated with perfluorohexanesulfonic acid co-treated with perfluorooctanoic acid co-treated with perfluorooctane sulfonic acid] results in decreased metabolic process, in Embryo, Nonmammalian (PMID 31470313)
- perfluorooctane sulfonic acid results in increased negative regulation of multicellular organism growth, in Embryo, Nonmammalian (PMID 29803886)
- perfluorooctane sulfonic acid results in increased negative regulation of peptidase activity, in Pancreas, Exocrine (PMID 40156144)
- NFE2L2A gene mutant form inhibits the reaction [perfluorooctane sulfonic acid results in increased positive regulation of apoptotic process], in Embryo, Nonmammalian (PMID 29524743)
- perfluorooctane sulfonic acid results in increased positive regulation of apoptotic process, in Embryo, Nonmammalian (PMID 29524743)
- perfluorooctane sulfonic acid results in increased positive regulation of heart rate, in Embryonic Structures, Heart (PMID 29803886)
- [perfluorooctane sulfonic acid affects triglyceride homeostasis] which affects the abundance of Triglycerides, in Serum (PMID 27193966)
